4-octylphenol
Leptuca pugilator, Comparative Toxicogenomics Database, MeSH C080417

4-octylphenol results in decreased activity of protein:
- CTBS (PMID 10051369)
